Fatty acid metabolism

Organism: Homo sapiens
Source: Reactome R-HSA-8978868; GO: fatty acid metabolic process (GO:0006631)

The synthesis and breakdown of fatty acids are a central part of human energy metabolism, and the eicosanoid class of fatty acid derivatives regulate diverse processes in the body (Vance & Vance 2008 - URL). Processes annotated in this module include the synthesis of fatty acids from acetyl-CoA, mitochondrial and peroxisomal breakdown of fatty acids, and the metabolism of eicosanoids and related molecules.

Parent pathway: Metabolism of lipids
Child pathways:
- Fatty acyl-CoA biosynthesis
- Peroxisomal lipid metabolism
- alpha-linolenic (omega3) and linoleic (omega6) acid metabolism
- Carnitine shuttle
- Mitochondrial Fatty Acid Beta-Oxidation
- Arachidonate metabolism

Participating genes (sub-pathways included) (175): ABCC1, ABCD1, ACAA1, ACAA2, ACACA, ACAD10, ACAD11, ACADL, ACADM, ACADS, ACADVL, ACBD4, ACBD5, ACBD6, ACBD7, ACLY, ACOT1, ACOT11, ACOT12, ACOT13, ACOT2, ACOT4, ACOT7, ACOT7L, ACOT8, ACOT9, ACOX1, ACOX2, ACOX3, ACOXL, ACSBG1, ACSBG2, ACSF2, ACSF3, ACSL1, ACSL3, ACSL4, ACSL5, ACSL6, ACSM3, ACSM6, AKR1C3, ALDH3A2, ALOX12, ALOX12B, ALOX15, ALOX15B, ALOX5, ALOX5AP, ALOXE3, AMACR, AWAT1, CBR1, CBR4, CPT1A, CPT1B, CPT2, CRAT, CROT, CYP1A1, CYP1A2, CYP1B1, CYP2C19, CYP2C8, CYP2C9, CYP2J2, CYP2U1, CYP4A11, CYP4A22, CYP4B1, CYP4F11, CYP4F2, CYP4F22, CYP4F3, CYP4F8, CYP8B1, DBI, DECR1, DECR2, DPEP1, DPEP2, ECHS1, ECI1, ECI2, EHHADH, ELOVL1, ELOVL2, ELOVL3, ELOVL4, ELOVL5, ELOVL6, ELOVL7, EPHX2, FAAH, FAAH2, FADS1, FADS2, FASN, GGT1, GGT5, GPX1, GPX2, GPX4, HACD1, HACD2, HACD3, HACD4, HACL1, HADH, HADHA, HADHB, HAO2, HPGD, HPGDS, HSD17B12, HSD17B3, HSD17B4, HSD17B8, HTD2, LTA4H, LTC4S, MAPKAPK2, MCAT, MCEE, MECR, MID1IP1, MLYCD, MMAA, MMUT, MORC2, NDUFAB1, NUDT19, NUDT7, OLAH, PCCA, PCCB, PCTP, PECR, PHYH, PLA2G4A, PON1, PON2, PON3, PPARD, PPT1, PPT2, PRKAA2, PRKAB2, PRKAG2, PRXL2B, PTGDS, PTGES, PTGES2, PTGES3, PTGIS, PTGR1, PTGR2, PTGS1, PTGS2, RXRA, SCD, SCD5, SCP2, SLC22A5, SLC25A17, SLC25A20, SLC27A1, SLC27A2, SLC27A3, TBXAS1, TECR, TECRL, THEM4, THEM5, THRSP